MNXR205869: reaction in the MetaNetX namespace

Reaction: CO2 + (R)-3-Hydroxytetradecanoyl-[acyl-carrier protein] + acyl carrier protein + NADP(+) = Dodecanoyl-ACP (n-C12:0ACP) + Malonyl-[acyl-carrier protein] + NADPH
Not balanced or not checked.
Compounds:
- CO2 (MNXM13; chebi:16526), CO2, charge 0, SMILES O=C=O
- (R)-3-Hydroxytetradecanoyl-[acyl-carrier protein] (MNXM1563592; vmhM:3hmrsACP), C25H47N2O9PS*, charge -1, SMILES [*]OP(=O)([O-])OCC(C)(C)C(O)C(=O)NCCC(=O)NCCSC(=O)CC(O)CCCCCCCCCCC
- acyl carrier protein (MNXM1563620; vmhM:ACP), H4S*, charge 0, SMILES [H]S[*]([H])([H])[H]
- NADP(+) (MNXM5; chebi:58349), C21H25N7O17P3, charge -3, SMILES NC(=O)C1=CC=C[N+]([C@@H]2O[C@H](COP(=O)([O-])OP(=O)([O-])OC[C@H]3O[C@@H](N4C=NC5=C4N=CN=C5N)[C@H](OP(=O)([O-])[O-])[C@@H]3O)[C@@H](O)[C@H]2O)=C1
- Dodecanoyl-ACP (n-C12:0ACP) (MNXM1563945; vmhM:ddcaACP), C12H23OS*, charge 0, SMILES [*]SC(=O)CCCCCCCCCCC
- Malonyl-[acyl-carrier protein] (MNXM1564024; vmhM:malACP), C3H3O3S*, charge 0, SMILES [*]SC(=O)CC(=O)O
- NADPH (MNXM738702; chebi:57783), C21H26N7O17P3, charge -4, SMILES NC(=O)C1=CN([C@@H]2O[C@H](COP(=O)([O-])OP(=O)([O-])OC[C@H]3O[C@@H](N4C=NC5=C4N=CN=C5N)[C@H](OP(=O)([O-])[O-])[C@@H]3O)[C@@H](O)[C@H]2O)C=CC1

The same reaction in each source database:
- VMH KAS16: Nicotinamide adenine dinucleotide phosphate - reduced + 2 h + Malonyl-[acyl-carrier protein] + Dodecanoyl-ACP (n-C12:0ACP) => Nicotinamide adenine dinucleotide phosphate + Carbon dioxide + acyl carrier protein + (R)-3-Hydroxytetradecanoyl-[acyl-carrier protein]
